Olfr521 (MGI:MGI:3030355)
Organism: Mus musculus
Type: Gene Ontology causal activity model

Annotated activities:
- Or2at1 acts causally upstream of or within sensory perception of smell [PMID 14611657]
- Or2at1 acts causally upstream of or within G protein-coupled receptor signaling pathway [PMID 14611657]
- Or2at1 has olfactory receptor activity [PMID 14611657]
Other statements:
- Or2at1 (located in membrane) [PMID 14611657]